Pathway: L-lysine biosynthesis via DAP pathway
Organism: Bacillus mycoides (strain KBAB4) (Bacillus weihenstephanensis)

Class: Amino-acid biosynthesis

Sub-pathway: (S)-tetrahydrodipicolinate from L-aspartate
Step 4 of 4: 4-hydroxy-tetrahydrodipicolinate reductase, gene dapB (BcerKBAB4_1458), UniProt A9VME3, EC 1.17.1.8
  (S)-2,3,4,5-tetrahydrodipicolinate + NAD(+) + H2O = (2S,4S)-4-hydroxy-2,3,4,5-tetrahydrodipicolinate + NADH + H(+) [RHEA:35323]
  (S)-2,3,4,5-tetrahydrodipicolinate + NADP(+) + H2O = (2S,4S)-4-hydroxy-2,3,4,5-tetrahydrodipicolinate + NADPH + H(+) [RHEA:35331]
  Location: Cytoplasm
  Function: Catalyzes the conversion of 4-hydroxy-tetrahydrodipicolinate (HTPA) to tetrahydrodipicolinate.
  Evidence for the pathway: by sequence model

Sub-pathway: LL-2,6-diaminopimelate from (S)-tetrahydrodipicolinate (acetylase route)
Step 1 of 3: 2,3,4,5-tetrahydropyridine-2,6-dicarboxylate N-acetyltransferase, gene dapH (BcerKBAB4_3808), UniProt A9VUE3, EC 2.3.1.89
  (S)-2,3,4,5-tetrahydrodipicolinate + acetyl-CoA + H2O = L-2-acetamido-6-oxoheptanedioate + CoA [RHEA:13085]
  Evidence for the pathway: by sequence model
Step 3 of 3: N-acetyldiaminopimelate deacetylase, gene BcerKBAB4_3807, UniProt A9VUE2, EC 3.5.1.47
  N-acetyl-(2S,6S)-2,6-diaminopimelate + H2O = (2S,6S)-2,6-diaminopimelate + acetate [RHEA:20405]
  Function: Catalyzes the conversion of N-acetyl-diaminopimelate to diaminopimelate and acetate.
  Evidence for the pathway: by sequence model

Sub-pathway: DL-2,6-diaminopimelate from LL-2,6-diaminopimelate
Step 1 of 1: Diaminopimelate epimerase, gene dapF (BcerKBAB4_4756), UniProt A9VN01, EC 5.1.1.7
  (2S,6S)-2,6-diaminopimelate = meso-2,6-diaminopimelate [RHEA:15393]
  Location: Cytoplasm
  Evidence for the pathway: by sequence model
